MNXR198742: dibenzothiophene monooxygenase

Reaction: FMNH2 + dibenzothiophene 5-oxide + 2 H(+) + O2 = dibenzothiophene 5,5-dioxide + FMN + H2O
Mass and charge balanced.
EC numbers: 1.14.14.21 (dibenzothiophene monooxygenase)

The same reaction in each source database:
- KEGG R11162: Dibenzothiophene-5-oxide + Reduced FMN + Oxygen <=> Dibenzothiophene-5,5-dioxide + FMN + H2O
- ModelSEED rxn48049: O2 + FMNH2 + DBTO = H2O + FMN + DBTO2
